Organism: Bos taurus
Source: iPTMnet
Note: the organism is that of the substrates

Substrates (phosphorylation sites) (1):
- RHO (rhodopsin): S343 (UniProt); PMID 1396673

Enzyme: RK
